DNA-PK complex
KEGG module M00297
Type: Structural complex
This entry has been withdrawn from the current release.

Required orthologs, block by block
1. complex of ATP-dependent DNA helicase 2 subunit 1 (XRCC6, KU70, K10884) + ATP-dependent DNA helicase 2 subunit 2 (XRCC5, KU80, K10885) + DNA-dependent protein kinase catalytic subunit (PRKDC, K06642) Genes: human XRCC6, XRCC5, PRKDC; budding yeast YKU70, YKU80; Arabidopsis KU70, KU80.

Logical definition
K10884+K10885+K06642
